Organism: Homo sapiens
Source: PhosphoSitePlus regulatory sites

Modified sites with a known effect (3):
- S116 phosphorylation: KQKKAALsASEGEEV | process: apoptosis, inhibited | note: oxeiptosis | PMID 29255269
- K255 ubiquitylation: GSQITYEkCLIATGG | domain Pyr_redox_2 | function: molecular association, regulation | other binding: DNA (induced) | note: Deubiquitination of AIF at K244 compromises OXPHOS and induces a switch in cellular metabolism towards glycolysis and disrupts mitochondrial structure. | PMID 33898171
- T281 phosphorylation: GAEVKSRtTLFRKIG | domain Pyr_redox_2 | function: molecular association, regulation; intracellular localization | process: carcinogenesis, induced; apoptosis, inhibited | protein binding: KPNA4 (disrupted) | PMID 33867848

Protein: AIFM1 (apoptosis inducing factor mitochondria associated 1)
Protein type: Apoptosis; EC 1.-.-.-; Mitochondrial; Oxidoreductase
UniProt: O95831
